Thermodynamics of the reactions of myosin ATPase (EC 3.6.1.32), NIST TECRDB

ATP(aq) + H2O(l) = ADP(aq) + orthophosphate(aq)
  Kitzinger C.; Benzinger T.; Z. Naturforsch.; 10b 375 (1955). Method: calorimetry. Buffer: (Tris + HCl) and phosphate.
  - ΔH -28.3 kJ/mol, T 291.6 K, pH 8.0
  - ΔH -28.6 kJ/mol, T 292.4 K, pH 8.0
  - ΔH -66.5 kJ/mol, T 293.15 K, pH 8.0
  - ΔH -66.2 kJ/mol, T 293.15 K, pH 8.0
  - ΔH -68.5 kJ/mol, T 293.15 K, pH 8.0
ATP(aq) + H2O(l) = ADP(aq) + orthophosphate(aq)
  Podolsky R.J.; Sturtevant J.M.; J. Biol. Chem.; 217 603 (1955). Method: calorimetry. Buffer: Tris (0.10 mol dm-3).
  - ΔH -66.5 kJ/mol, T 298.15 K, pH 8.0
ATP(aq) + H2O(l) = ADP(aq) + orthophosphate(aq)
  Gajewski E.; Steckler D.K.; Goldberg R.N.; J. Biol. Chem.; 261 12733 (1986). Method: calorimetry. Buffer: Tris + HCl.
  - ΔH -54.88 kJ/mol, T 298.15 K, pH 6.42
  - ΔH -59.40 kJ/mol, T 298.15 K, pH 7.16
  - ΔH -65.32 kJ/mol, T 298.15 K, pH 7.55
  - ΔH -67.07 kJ/mol, T 298.15 K, pH 7.86
  - ΔH -65.87 kJ/mol, T 298.15 K, pH 7.90
  - ΔH -68.28 kJ/mol, T 298.15 K, pH 8.14
  - ΔH -68.17 kJ/mol, T 298.15 K, pH 8.19
  - ΔH -67.57 kJ/mol, T 298.15 K, pH 8.32
  - ΔH -68.28 kJ/mol, T 298.15 K, pH 8.41
  - ΔH -68.11 kJ/mol, T 298.15 K, pH 8.45
  - ΔH -70.23 kJ/mol, T 298.15 K, pH 8.53
  - ΔH -71.75 kJ/mol, T 298.15 K, pH 8.55
  - ΔH -68.66 kJ/mol, T 298.15 K, pH 8.57
  - ΔH -68.03 kJ/mol, T 298.15 K, pH 8.59
  - ΔH -67.50 kJ/mol, T 298.15 K, pH 8.63
  - ΔH -68.10 kJ/mol, T 298.15 K, pH 8.80
  - ΔH -69.16 kJ/mol, T 304.15 K, pH 8.42
  - ΔH -70.25 kJ/mol, T 309.95 K, pH 8.42
ATP(aq) + H2O(l) = ADP(aq) + orthophosphate(aq)
  Podolsky R.J.; Morales M.F.; J. Biol. Chem.; 218 945 (1956). Method: calorimetry.
  - T 293.15 K, pH 8, rating A
  - T 292.2 K, pH 8, rating A
ITP(aq) + H2O(l) = IDP(aq) + orthophosphate(aq)
  Kitzinger C.; Benzinger T.; Z. Naturforsch.; 10b 375 (1955). Method: calorimetry. Buffer: Tris + HCl.
  - ΔH -68.6 kJ/mol, T 293.15 K, pH 8.0
ITP(aq) + H2O(l) = IDP(aq) + orthophosphate(aq)
  Podolsky R.J.; Morales M.F.; J. Biol. Chem.; 218 945 (1956). Method: calorimetry. Buffer: Tris.
  - ΔH -68.6 kJ/mol, T 293.15 K, pH 8.0
GTP(aq) + H2O(l) = GDP(aq) + orthophosphate(aq)
  Hinz H.J.; Pollwein P.; Schmidt R.; Zimmerman F.; Arch. Biochem. Biophys.; 212 72 (1981). Method: calorimetry. Buffer: Tris (0.1 mol dm-3).
  - ΔH -70.6 kJ/mol, T 298.15 K, pH 8.0
  - ΔH -71.4 kJ/mol, T 298.15 K, pH 9.0
ATP-4-(aq) + H2O(l) = ADP-3-(aq) + HPO4-2-(aq) + H+(aq)
  George P.; Trachtman M.; Witonsky R.J.; Fed. Proc. Fed. Am. Soc. Exp. Biol.; 28 903 (1969). Method: calorimetry.
  - T 298.15 K, pH 8.5, rating C